Target: SAMD9
Organism: Homo sapiens
Identifier: Q5K651
Protein name: Sterile alpha motif domain-containing protein 9

Regulation collected from pathway and interaction resources:
AR (Androgen receptor) regulates transcription of SAMD9 [HTRIdb; PMID 20610535]

Intercellular roles and location: intracellular